Regulator: KSR1 (kinase suppressor of ras 1)
Species: Homo sapiens
Database: CollecTRI2
Regulator class: other regulator or complex
Content: signed links from curated resources and from text mining of abstracts (ExTRI2); counts in brackets are statements of an increase or a decrease

Targets with no sign in the literature, given a positive sign by the database's default rules (1):
- CDK4 (cyclin dependent kinase 4): IntAct; PMID 27086506
